MNXR145741: m-xylene,ferredoxin:oxygen oxidoreductase (methyl-hydroxylating)

Reaction: 2 a reduced ferredoxin [iron-sulfur] cluster (MNXM169) + 2 H(+) (MNXM1) + m-xylene (MNXM3300) + O2 (MNXM735438) = 2 an oxidized ferredoxin [iron-sulfur] cluster (MNXM178) + 3-methylbenzyl alcohol (MNXM3486) + H2O (WATER)
Mass and charge balanced.
EC numbers: 1.14.15.26 (toluene methyl-monooxygenase)

The same reaction in each source database:
- KEGG R05443 (m-xylene,ferredoxin:oxygen oxidoreductase (methyl-hydroxylating)): m-Xylene + Oxygen + 2 Reduced ferredoxin + 2 H+ <=> 3-Methylbenzyl alcohol + 2 Oxidized ferredoxin + H2O
- MetaCyc RXN-8578: 1,3-dimethylbenzene + dioxygen + 2 a reduced ferredoxin [iron-sulfur] cluster + 2 H+ => 3-methylbenzyl alcohol + 2 an oxidized ferredoxin [iron-sulfur] cluster + H2O
